SHLD2P1 (Homo sapiens): relations recorded in Comparative Toxicogenomics Database

SHLD2P1 is affected by aflatoxin B1 [PMID 27153756]; valproic acid [PMID 29154799].